Endocrine Disrupting Compounds
KEGG BRITE hierarchy br08006

Pesticides and herbicides:
Carbamate pesticides
  C11015  Aldicarb
  C10896  Benlate
  C07491  Carbaryl
  C11196  Methomyl
  C10981  Vinclozolin
Dithiocarbamate pesticides
  C15225  Mancozeb
  C15231  Maneb
  C18144  Metiram
  C15232  Zineb
  C15229  Ziram
Organochlorine pesticides
  C07552  Aldrin
  C13718  Dieldrin
  C14176  Chlordane
  C14185  Heptachlor
  C14327  Heptachlor epoxide
  C18145  trans-Nonachlor
  C18146  Oxychlordane
  C04623  DDT
  C06636  DDD
  C04596  DDE
  C18124  Endrin
  C11090  Endosulfan
  C15214  alpha-Hexachlorocyclohexane
  C01792  Chlordecone
  C11043  Methoxychlor
  C14184  Mirex
  C15470  Toxaphene
Pyrethroid pesticides
  C10984  Cypermethrin
  C18147  Esfenvalerate
  C10988  Fenvalerate
  C14388  Permethrin
Triazine herbicides
  C06551  Atrazine
  C14332  Metribuzin
  C11172  Simazine
Phenoxy herbicides
  C03664  2,4-Dichlorophenoxyacetate
  C07100  2,4,5-Trichlorophenoxyacetic acid
Others
  C10928  Alachlor
  C11261  Amitrole
  C14336  Dibromochloropropane
  C02625  2,4-Dichlorophenol
  C06604  Parathion
  C11042  Hexachlorobenzene
  C14301  Dicofol
  C07497  Malathion
  C11065  Nitrofen
  C02575  Pentachlorophenol
  C14343  Trifluralin

Plasticizers and plastics:
Phthalates
  C14211  Butylbenzyl phthalate
  C14214  Dibutyl phthalate
  C14529  Dicyclohexyl phthalate
  C03690  Diethylhexyl phthalate
  C14175  Diethyl phthalate
  C14504  Di-n-hexyl phthalate
  C14300  Di-n-pentyl phthalate
  C14469  Di-n-propylphthalate
  C14240  Diethylhexyl adipate
Bisphenols
  C13624  Bisphenol A
Alkylphenols
  C14993  Nonylphenol
  C14132  4-Octylphenol
Styrenes
  C07083  Styrene
  C18148  Octachlorostyrene

Flame retardants:
PBDEs
  C18205  2,2',4,4'-Tetrabromodiphenyl ether (PBDE 47)
  C18204  2,2',4,5'-Tetrabromodiphenyl ether (PBDE 49)
  C18203  2,2',4,4',5-Pentabromodiphenyl ether (PBDE 99)
  C18138  2,2',4,4',5,6'-Hexabromodiphenyl ether (PBDE 154)

Dioxins and dioxin-like compounds:
PCDDs
  C07557  2,3,7,8-Tetrachlorodibenzodioxin (PCDD 48)
  C18099  1,2,3,7,8-Pentachlorodibenzodioxin (PCDD 54)
  C18100  1,2,3,4,7,8-Hexachlorodibenzodioxin (PCDD 66)
  C18101  1,2,3,6,7,8-Hexachlorodibenzodioxin (PCDD 67)
  C18102  1,2,3,7,8,9-Hexachlorodibenzodioxin (PCDD 70)
  C18103  1,2,3,4,6,7,8-Heptachlorodibenzodioxin (PCDD 73)
  C18180  1,2,3,4,6,7,8,9-Octachlorodibenzo-p-dioxin (PCDD 75)
PCDFs
  C18104  2,3,7,8-Tetrachlorodibenzofuran (PCDF 83)
  C18105  1,2,3,7,8-Pentachlorodibenzofuran (PCDF 94)
  C18106  2,3,4,7,8-Pentachlorodibenzofuran (PCDF 114)
  C18107  1,2,3,4,7,8-Hexachlorodibenzofuran (PCDF 118)
  C18109  1,2,3,6,7,8-Hexachlorodibenzofuran (PCDF 121)
  C18108  1,2,3,7,8,9-Hexachlorodibenzofuran (PCDF 124)
  C18110  2,3,4,6,7,8-Hexachlorodibenzofuran (PCDF 130)
  C18111  1,2,3,4,6,7,8-Heptachlorodibenzofuran (PCDF 131)
  C18112  1,2,3,4,7,8,9-Heptachlorodibenzofuran (PCDF 134)
  C18113  1,2,3,4,6,7,8,9-Octachlorodibenzofuran (PCDF 135)
Non-ortho (coplanar) PCBs
  C11057  3,4,3',4'-Tetrachlorobiphenyl (PCB 77)
  C18114  3,4,4',5-Tetrachlorobiphenyl (PDB 81)
  C14573  3,3',4,4',5-Pentachlorobiphenyl (PCB 126)
  C18115  3,4,5,3',4',5'-Hexachlorobiphenyl (PCB 169)
Mono-ortho PCBs
  C18116  2,3,4,3',4'-Pentachlorobiphenyl (PCB 105)
  C18117  2,3,4,4',5-Pentachlorobiphenyl (PCB 114)
  C18118  2,3',4,4',5-Pentachlorobiphenyl (PCB 118)
  C18119  2,3',4,4',5'-Pentachlorobiphenyl (PCB 123)
  C18120  2,3,3',4,4',5-Hexachlorobiphenyl (PCB 156)
  C18121  2,3,3',4,4',5'-Hexachlorobiphenyl (PCB 157)
  C18122  2,3',4,4',5,5'-Hexachlorobiphenyl (PCB 167)
  C18123  2,3,3',4,4',5,5'-Heptachlorobiphenyl (PCB 189)
